Talin-KANK1 interaction controls the recruitment of cortical microtubule stabilizing complexes to focal adhesions.
Source: Biofactoid, through Pathway Commons. Organism: Homo sapiens.
The pairs below are inferred automatically from reactions and complexes. Any citations are for those, not for the pair itself.

Binary relations derived from the pathway's reactions:
- Each of KANK1, KANK2 interacts with TLN1, TLN2.

Genes (4): KANK1, KANK2, TLN1, TLN2